MNXR133402: 3-deoxy-D-manno-octulosonate aldolase

Reaction: 3-Deoxy-L-manno-octulosonate (MNXM166162) = pyruvate (MNXM23) + aldehydo-L-arabinose (MNXM734859)
Not balanced or not checked.
Compounds:
- 3-Deoxy-L-manno-octulosonate (MNXM166162; sabiorkM:22776)
- pyruvate (MNXM23; chebi:15361), C3H3O3, charge -1, SMILES CC(=O)C(=O)[O-]
- aldehydo-L-arabinose (MNXM734859; chebi:6182), C5H10O5, charge 0, SMILES O=C[C@H](O)[C@@H](O)[C@@H](O)CO
EC numbers: 4.1.2.23 (3-deoxy-D-manno-octulosonate aldolase)

The same reaction in each source database:
- SABIO-RK 7640: 3-Deoxy-L-manno-octulosonate = Pyruvate + L-Arabinose
